Pathway figure: Cross-species activation of trypanosome S-adenosylmethionine decarboxylase by the regulatory subunit prozyme
Paper: Cross-species activation of trypanosome S-adenosylmethionine decarboxylase by the regulatory subunit prozyme. Erin K. Willert, et al. Mol Biochem Parasitol. ;168(1):1-6. PMC2730992, S1
Automatic matches of the figure's words to Mus musculus gene names (unchecked): Gc, gs, Gs, Ts2

Caption: AdoMet (S-adenosylmethionine); dcAdoMet (decarboxylated AdoMet)Put (putrescine); Spd (spermidine); SpdSyn (Spd synthetase); γ-GC (gamma-glutamylcysteine); γ-GCS (γ-GC synthetase); GSH (glutathione); GS (GSH synthetase); GSH-Spd (glutathionyl-spermidine); TSH (trypanothione); TrypSyn (TSH synthetase); TS2 (oxidized TSH); T(SH)2 (reduced TSH); TrypRed (TSH reductase).
